TLR4 signaling cascade
Neuroimmune Pathways in Alcohol Consumption: Evidence from Behavioral and Genetic Studies in Rodents and Humans. Gizelle Robinson, et al. Int Rev Neurobiol. ;118:13-39. PMC4264574, F1

TLR4 signaling cascade. TLRs signal as dimers and heterodimers that recruit adaptor proteins such as CD14 and MD2. Depending on the adaptors recruited by the activated TLR, different pathways are triggered, all of which culminate in activation of the proinflammatory transcription factors. One pathway involves MyD88 and TIRAP and activates NF-κB via IκB kinase and also activates AP-1. Another pathway involving NADPH oxidase activates NF-κB via ROS. TRIF and TRAM signaling proteins (via MyD88-independent pathway) also initiate signal cascades, culminating in activation of NF-κB and other proinflammatory transcription factors. RAGE is another transmembrane receptor operating in innate immune cells that is known to respond to HMGB1, and this pathway also induces proinflammatory gene transcription via NF-κB activation. The release of cytokines such as TNF-α, HMGB1, IL-1β, chemokines, proteases, and ROS activate adjacent cells. These cytokines affect the brain and are thought to contribute to the etiology, progression, and persistence of alcohol addiction. Bold red font (bold grey in the print version) indicates a gene that has been manipulated and shown to affect ethanol-related behavior. NF-κB, nuclear factor-κ-light-chain-enhancer of activated B cells; MyD88, myeloid differentiation primary response gene 88; AP-1, activated protein-1; TIRAP, toll-interleukin-1 receptor (TIR) domain containing adaptor protein; ROS, reactive oxygen species; TRIF, TIR-domain-containing adaptor-inducing IFNβ; IRF, interferon regulatory factor; TRAM, TRIF-related adaptor molecule; RAGE, receptor for advanced glycation end products; TNF-α, tumor necrosis factor-α; IL-1 β, interleukin-1β; IL-6, interleukin-6; MCP-1, monocyte chemoattractant protein-1.

Text mining of the figure suggests these Homo sapiens genes: HMGB1, CD14, MYD88, TIRAP, IRF3, IL16, IRF7, TLR4
Text mining of the figure suggests these Mus musculus genes: Hmgb1, Cd14, Myd88, Tirap, Irf3, Il16, Irf7
